Pathway figure: Prioritization of metabolic genes as novel therapeutic targets in estrogen-receptor negative breast tumors using multi-omics data and text mining
Paper: Prioritization of metabolic genes as novel therapeutic targets in estrogen-receptor negative breast tumors using multi-omics data and text mining. Dinesh Kumar Barupal, et al. Oncotarget. 2019 Jun 11;10(39):3894-3909. PMC6570467, F6
Possible Homo sapiens genes, matched automatically to the figure's text: PNMT, NAMPT, MTAP, G6PD, BPNT1, PGM1, PGK1, PRDX4, IDI1, UGDH, GSTM3, ACSL1, LDHA, FADS2, P4HA1, GFPT1

Caption: Top-ranked drug targets are highlighted with blue-border. Spheres are metabolites, and hexagons are enzymes. Yellow lines reflect KEGG RPAIR links whereas pink lines reflect reactant-enzyme links. Blue and red color represent significant (p < 0.05, ANOVA) decrease and increase in the levels in ERneg in comparison to ERpos tumors. Orange color reflects not significant changes in the levels. Size of the nodes reflects fold changes. ERneg tumors rely more on TCA anaplerosis, anabolic glycolysis, de-novo biosynthesis of amino acids and nucleotide salvage.
